Events in order:
1. Molecular initiating event: Activation, AhR [molecular level]
2. Key event: Increase, Inflammation [cellular level]
3. Key event: Apoptosis [cellular level]
4. Key event: Increased, Motility [cellular level]
5. Key event: Increased, Migration (Endothelial Cells) [cellular level]
6. Key event: Increased, Invasion [cellular level]
7. Key event: Increase, angiogenesis [tissue level]
8. Key event: Increased, tumor growth [organ level]
9. Adverse outcome: metastatic breast cancer [organ level]

Causal links:
- Activation, AhR -> Increase, Inflammation (adjacent, evidence high)
- Activation, AhR -> Apoptosis (adjacent, evidence high)
- Activation, AhR -> Increased, Motility (adjacent, evidence high)
- Activation, AhR -> Increased, Migration (Endothelial Cells) (adjacent, evidence moderate)
- Activation, AhR -> Increased, Invasion (adjacent, evidence moderate)
- Increase, Inflammation -> Increased, Invasion (adjacent, evidence moderate)
- Increase, Inflammation -> Increase, angiogenesis (adjacent, evidence high)
- Increased, Motility -> Increased, Invasion (adjacent, evidence high)
- Increased, Migration (Endothelial Cells) -> Increase, angiogenesis (adjacent, evidence high)
- Apoptosis -> Increased, tumor growth (adjacent, evidence high)
- Increase, angiogenesis -> metastatic breast cancer (adjacent, evidence high, quantitative understanding high)
- Increased, Invasion -> metastatic breast cancer (adjacent, evidence high, quantitative understanding high)
- Increased, tumor growth -> metastatic breast cancer (adjacent, evidence high, quantitative understanding high)

Prototypical stressors: 2,3,7,8-tetrachlorodibenzo-p-dioxin (TCDD)

Taxa (evidence): humans (high), mice (high)
Life stages: Adult (high)
Sex: Female (high), Male (low)

Name: Activation of the AhR leading to metastatic breast cancer
Adverse outcome pathway 439, AOP-Wiki. Short name: AhR activation to metastatic breast cancer
OECD status: Under Review

Abstract:
Breast cancer is the deadliest cancer in women with a poor prognosis in case of metastatic breast cancer. The role of the environments in the formation of metastasis has been suggested. We hypothesized that activation of the AhR (MIE), a xenobiotic receptor, could lead to breast cancer metastasis (AO), through different KEs, constituting a new AOP.
An artificial intelligence tool (AOP-helpfinder), which screens the available literature, was used to collect all existing scientific abstracts to build a novel AOP, using a list of key words. Four hundred and seven abstracts were found containing at least a word from our MIE list and either one word from our AO or KE list. A manual curation retained 113 pertinent articles, which were also screened using PubTator. From these analyses, an AOP was created linking the activation of the AhR to breast cancer related death through decreased apoptosis, inflammation, endothelial cell migration, and increased mortality. These KEs promote an increased tumor growth, angiogenesis and invasion which leads to breast cancer metastasis.
The evidence of the proposed AOP was weighted using the tailored Bradford Hill criteria and the AOP developers’ handbook (https://aopwiki.org/handbooks/). The confidence in our AOP and the biological plausibility was considered strong. Indeed, in vitro and in vivo findings on multiple types of breast cancers (with or without oesrtogen receptors, for instanace) supported our proposed AOP. An in vitro validation must be carried out, but our review proposes a strong relationship between AhR activation and breast cancer metastasis with an innovative use of an artificial intelligence literature search.
This work was published in Envionnmental International: https://doi.org/10.1016/j.envint.2022.107323

Background:
Breast cancer is a frequent disease, responsible of 2 262 419 new cases and 684 996 deaths in 2020 in the world, making it the deadliest female cancer (Bray et al., 2018). In 70% of cases, the disease is localized, and the prognosis is favorable with a 5-year survival of 99%. However, once the disease spreads (lymph nodes, metastasis), survival is severely altered with a 5-year survival rate of 26% in case of metastasis (Henley et al., 2020). It is therefore of paramount importance to understand the mechanisms of metastasis in breast cancer.
Amongst risk factors clearly established, including obesity, genetic mutations and hormonal exposure, the importance of the role of the environment is currently emerging (Koual et al., 2020 Nov 17). In an epidemiologic study, we found a positive association between the concentrations of 2.3.7.8-TCDD (2,3,7,8-tetrachlorodibenzo-p-dioxine) in the adipose tissue surrounding the tumors, and breast cancer metastasis in overweight and obese patients (Koual et al., 2019). Moreover, we have shown that, using both in vivo and in vitro models, TCDD exposure could promote an aggressive phenotype to breast cancer cells, thus favoring the formation of metastatic cells (Koual et al., 2021). TCDD is a potent ligand of the aryl hydrocarbon receptor (AhR), a transcriptional factor involved notably in the metabolism of xenobiotics (Larigot et al., 2022). Hence, the impact of the environment on breast cancer aggressiveness could be mediated by the activation of the AhR.
Interest is growing on the role of the AhR in breast cancer. First, the AhR is often overexpressed in different breast cancer cell lines (Zudaire et al., 2008, Kim et al., 2000 Nov 16, Li et al., 2014). Interestingly, the level of expression can be correlated to the stage or the molecular sub-type of the disease (Zudaire et al., 2008, Zhao et al., 2013). Second, the AhR pathway has been associated with different pro-metastatic features in breast cancer, such as resistance to apoptosis, invasiveness, modified cell cycle, migration and proliferation (Zudaire et al., 2008, Goode et al., 2013 Dec 15, Kanno et al., 2006). Triple negative cell lines, breast cancer cell lines with the worse prognosis (not over-expressing Her2 receptor or hormonal receptors), over-expressing the AhR seem to develop stem-like characteristics, favoring epithelial-mesenchymal transition (EMT) and thus metastasis (Stanford et al., 2016). Thirdly, the AhR could be involved in the resistance of breast cancer to treatments (Goode et al., 2013 Dec 15, Goode et al., 2014): after AhR knockout, Goode et al. found enhanced sensitivity of paclitaxel (a drug targeting cancer cells) in triple negative breast cancer, a cancer particularly difficult to treat (Goode et al., 2014). Breast cancer patients expressing estrogen receptors (ER-positive) in their cancer cells, can benefit from an efficient endocrine therapy, which greatly improves their survival. Activation of the AhR can lead to the loss of expression of the ER alpha and therefore to the loss of a potential therapeutic target (Safe et al., 2000 Jul).
The mechanisms linking the activation of the AhR to breast cancer aggressiveness are still unclear. Based on the AOP-wiki database (https://aopwiki.org/, last accessed March 2022), the central repository for AOPs, the AhR has already been proposed in several AOPs, but never in one characterized by the AO breast cancer metastasis. Likewise, an AOP linking an MIE to breast cancer aggressiveness has never been proposed. From our expertise and available knowledge, we hypothesize that the activation of the AhR could be a MIE leading to breast cancer metastasis (AO) through different KEs and KERs.

Development strategy:
1. Data input, automatic identification, and extraction of the available knowledge
An artificial intelligence based method, named AOP-helpFinder (https://aop-helpfinder.u-paris-sciences.fr/index.php), was used to scope the available relevant literature (Carvaillo et al., 2019, Zgheib et al., 2021, Rugard et al., 2020 Jan 1, Jornod et al., 2020, Jornod et al., 2022). This tool screens the contents of abstracts from the PubMed database using lists of key words, including stressors, MIEs, KEs and AOs. It then automatically finds, and extracts links co-mentioned in abstracts between pairs of events (MIE/KE/AO) and ranks them using graph theory. In the proposed study, the key words included MIEs (AhR …), KEs (migration, hypoxia, colony…) and an AO (breast cancer, mammary tumor…). All biological events used for the screening were defined using AOP-wiki database and personal keywords. We first scanned the list of KE and KER proposed by AOP wiki and retained words and concepts which concerned cancer aggressivity. Personal keywords were added if necessary (ex: EMT). We reviewed the list of words as a team in order to be as extensive as possible. The key words used can be found in Supplementary Table S1.
The obtained results (i.e., abstracts co-mentioning KE and AO) were manually curated to refine them, and keep the most significant knowledge. First only the abstracts were read and if the article was kept, the full text was reviewed. A manual curation decision tree was created to only include articles that concerned: i) the AhR, ii) breast cancer, iii) cancer progression and not initiation and iv) reviews were excluded (details in results §1 AOP-helpFinder text mining tool).
The newly established version of the AOP-helpFinder tool was applied on the more than 30 million available abstracts from PubMed database, which allowed us to use the two proposed options: i) the refinement filter based on machine learning method (lemmatization process of text) combined with deletion of words of context in order to improve the accuracy of the outputs, and ii) the reduced search option which allow to screen only a part of the abstracts (Jornod et al., 2022). This allows to not screen the introductory part of an abstract which usually refer to a study hypothesis, with the aim to decrease false positives.
In order to cross-check the selected concepts, and to support the evidence in favor of the proposed AOP, all selected articles (after text mining and manual curation) were run through the PubTator Central tool (https://www.ncbi.nlm.nih.gov/research/pubtator/). PubTator is a web-based system that screens PubMed abstracts and PMC full-text articles for biomedical concepts (genes, diseases, mutations, species, cell lines) (Wei et al., 2013, Wei et al., 2019 Jul 2). The PMIDs of the selected articles were used, and PubTator scanned their abstracts. The system overview is detailed by Wei et al. here (Wei et al., 2019 Jul 2). The retrieved chemical, disease, species, cell line and gene concepts were used to support the developed AOP.
2. AOP – Knowledge integration and weight of evidence assessment
The AOP was then developed using all the previously extracted data, using the AOP developers’ handbook (https://aopwiki.org/handbooks/). The graphical linear flow diagram was used to represent our proposed AOP.
The evidence supporting the AOP was organized and evaluated according to the tailored Bradford-Hill criteria, as described by AOP developers’ handbook (https://aopwiki.org/handbooks/) and OECD guidance (OECD, 2018, Hill, 1965). Briefly, these criteria are a group of minimal conditions for providing adequate evidence of a causal relationship between 2 events.
First, the OECD guidelines were used to evaluate the weight of evidence (WoE) between each KE. The biological applicability domain of each KE was assessed for sex, life stage and taxa. Due to the heterogeneity of breast cancer, another category was added, namely whether the KE is present only in certain types of cancer (ER-positive, triple negative, Her2 overexpression). The types of assays used to measure the KE were also recorded. Then, the confidence in the essentiality of each KE was evaluated using the system proposed by the OECD (high, moderate, low) and detailed in the guidebook.
Second, the tailored Bradford-Hill criteria modified to fit the AOP evidence assessment were used as proposed previously to evaluate each KER (Vinken et al., 2013, Becker et al., 2015): i) the concordance of dose–response relationships (ex: is there more migration with higher dosage AhR activators?), ii) the temporal concordance among the KER and AO (ex: is there cell migration before activation of the AhR?), iii) strength, consistency, and specificity of association (ex: use of specific AhR antagonists, silencing or knock out), iv) biological plausibility, coherence, and consistency of the experimental evidence (ex: number of studies finding the association, concordance amongst cell lines), and v) alternative mechanisms that logically present themselves and the extent to which they may distract from the postulated AOP (ex: use of different stressors).
Third, the OECD guidelines were used to evaluate the KERs: i) biological plausibility (mechanistic approach), ii) empirical support (dependent change and the experimental data present), iii) evidence and finally iv) quantitative evidence (closely linked to the tailored Bradford-Hill criteria). These were evaluated using the system proposed by the OECD (high, moderate, low) and detailed in the guidebook.
Finally, the AOP was overall assessed using the three primary considerations: the biological plausibility, the essentiality of each KE and the empirical support of KERs. Since the detail of the evaluation of the overall weight assessment of the AOP is not described in the OECD guidebook, this evaluation was subjective and decided by our team using all the different elements studied before.
3.Results
A total of 17,760 articles related to the MIE, AhR or aryl hydrocarbon receptor, were identified in the PubMed database (as of December 2021). This list of AhR-related abstracts was used to screen the ones concerning the putative AOP. All abstracts had to mention at least one event from the AO list (breast cancer or synonym) and one event from the KE list (KEs leading to metastasis: invasion, stemness…). The list of key words used for searching AOs and KEs can be found in Supplementary Table 1. After merging the identified abstract using their PubMed identifications (PMID), only 407 abstracts were kept from the AhR list with both a key event from our AO list and our KE list A total of 17,760 articles related to the MIE, AhR or aryl hydrocarbon receptor, were identified in the PubMed database (as of December 2021). This list of AhR-related abstracts was used to screen the ones concerning the putative AOP. All abstracts had to mention at least one event from the AO list (breast cancer or synonym) and one event from the KE list (KEs leading to metastasis: invasion, stemness…). The list of key words used for searching AOs and KEs can be found in Supplementary Table 1. After merging the identified abstract using their PubMed identifications (PMID), only 407 abstracts were kept from the AhR list with both a key event from our AO list and our KE list .
Four steps were used for the manual curation, that was performed by several experts. First, all the abstracts were screened to check if it indeed concerned the AhR. One hundred and thirty-four abstracts were excluded mainly because the retrieved “ahr” do not concern the aryl hydrocarbon receptor but the adjusted hazards ratio. Moreover, “ahr” sometimes referred to the last name of an author (Ex: Andre Ahr). Then, only abstracts concerning breast cancer were included. Eighteen abstracts were excluded because they did not directly concern breast cancer. One hundred and nine articles were not selected because they concerned breast cancer initiation and not aggressiveness / metastasis. Finally, 33 articles were reviews and not original works. In total, 113 articles were considered to develop our AOP.
The 113 articles were then classified by category in the metastatic process (migration, invasion…). Each category represented a hallmark of cancer and was associated with the corresponding key words that were used to explore Pubmed using AOP-helpFinder.
The 113 articles were also run through the PubTator Central tool to screen for biomedical concepts. The most frequently found disease was breast cancer, followed by toxicity and concepts concerning metastasis and aggressivity. TCDD (or dioxin, or 2,3,7,8-tetrachlorodibenzo-p-dioxin) was by far the most used chemical followed by estrogen, indole-3-carbinol, alpha-naphthoflavone, polycyclic aromatic hydrocarbons and hexachlorobenzene, mainly ligands of the AhR. Most identified studies concerned humans or mice, except one on zebrafish. The ER-positive cell line MCF-7 was the most frequently studied, followed by the aggressive MDA-MB-231 (triple negative) cell line. Without surprise, the AhR was the “gene concept” the most assessed followed by the estrogen receptor, CYP1A1 and CYP1B1. All results are displayed in Supplementary data S2. These results guided the concepts used in our AOP and the biological applicability domain.
After a careful read of the selected articles by all experts and based on their expertise, an adverse outcome network (AON) using 6 different linear AOPs

Evidence for chemical initiation (Activation, AhR):
The AHR can be activated by several structurally diverse chemicals, but binds preferentially to planar halogenated aromatic hydrocarbons and polycyclic aromatic hydrocarbons. Dioxin-like compounds (DLCs), which include polychlorinated dibenzo-p-dioxins (PCDDs), polychlorinated dibenzofurans (PCDFs) and certain polychlorinated biphenyls (PCBs), are among the most potent AHR ligands[38]. Only a subset of PCDD, PCDF and PCB congeners has been shown to bind to the AHR and cause toxic effects to those elicited by TCDD. Until recently, TCDD was considered to be the most potent DLC in birds[39]; however, recent reports indicate that 2,3,4,7,8-pentachlorodibenzofuran (PeCDF) is more potent than TCDD in some species of birds.[40][13][41][21][42][43] When screened for their ability to induce aryl hydrocarbon hydroxylase (AHH) activity, dioxins with chlorine atoms at a minimum of three out of the four lateral ring positions, and with at least one non-chlorinated ring position are the most active[44]. Of the dioxin-like PCBs, non-ortho congeners are the most toxicologically active, while mono-ortho PCBs are generally less potent[45][9]. Chlorine substitution at ortho positions increases the energetic costs of assuming the coplanar conformation required for binding to the AHR [45]. Thus, a smaller proportion of mono-ortho PCB molecules are able to bind to the AHR and elicit toxic effects, resulting in reduced potency of these congeners. Other PCB congeners, such as di-ortho substituted PCBs, are very weak AHR agonists and do not likely contribute to dioxin-like effects [9].
- Contrary to studies of birds and mammals, even the most potent mono-ortho PCBs bind to AhRs of fishes with very low affinity, if at all (Abnet et al 1999; Doering et al 2014; 2015; Eisner et al 2016; Van den Berg et al 1998).
The role of the AHR in mediating the toxic effects of planar hydrophobic contaminants has been well studied, however the endogenous role of the AHR is less clear [1]. Some endogenous and natural substances, including prostaglandin PGG2 and the tryptophan derivatives indole-3-carbinol, 6-formylindolo[3,2-b]carbazole (FICZ) and kynurenic acid can bind to and activate the AHR. [6][46][47][48][49] The AHR is thought to have important endogenous roles in reproduction, liver and heart development, cardiovascular function, immune function and cell cycle regulation [50][38][51][52][53][54][46][55][56][57] and activation of the AHR by DLCs may therefore adversely affect these processes.

Regulatory relevance (metastatic breast cancer):
The Adverse Outcome Pathway (AOP) holds substantial regulatory significance as a structured framework for understanding and predicting the biological sequence of events leading from DNA damage to a metastatic breast cancer. By elucidating the causal relationships between key events along the pathway, AOP offer a comprehensive understanding of toxicological mechanisms and provide a basis for informed decision-making in risk assessment and regulatory decision-making. AOPs facilitate the integration of diverse scientific data, enabling regulators to evaluate the potential impact of chemical exposures on human health and the environment. These pathways empower the development of targeted testing strategies, alternative methods, and safer chemical design, ultimately enhancing the efficiency and accuracy of risk assessment and regulatory policies.
Metastasis, the process by which cancer cells spread from the primary tumor to distant sites in the body, holds significant regulatory importance in cancer biology and beyond. Understanding the regulatory mechanisms underlying metastasis is crucial for developing effective therapeutic strategies and improving patient outcomes. Here are some key aspects of its regulatory significance:
1. Therapeutic Target Identification: Regulatory pathways governing metastasis represent potential targets for therapeutic intervention. By elucidating the signaling networks and molecular drivers involved in metastatic processes such as cell migration, invasion, and angiogenesis, researchers can identify druggable targets for the development of anti-metastatic therapies. Targeting these pathways can potentially inhibit the spread of cancer cells and prevent the formation of secondary tumors, thereby improving patient survival and quality of life.
2. Biomarker Discovery: Metastasis-specific biomarkers have diagnostic, prognostic, and therapeutic implications. Regulatory molecules or genetic signatures associated with metastatic potential can serve as biomarkers for predicting patient outcomes, stratifying patients for personalized treatment approaches, and monitoring disease progression. Biomarker discovery efforts aim to identify molecular signatures indicative of metastatic propensity, enabling early detection of metastasis and guiding treatment decisions.
3. Therapeutic Resistance Mechanisms: Metastatic tumors often exhibit resistance to conventional therapies, posing a significant clinical challenge. Regulatory mechanisms underlying therapy resistance in metastatic cancer cells, such as alterations in drug efflux pumps, DNA repair pathways, and apoptotic signaling, need to be elucidated. Understanding these resistance mechanisms can inform the development of novel therapeutic strategies to overcome drug resistance and improve treatment efficacy in metastatic cancer patients.
4. Microenvironment Modulation: The tumor microenvironment plays a crucial role in regulating metastasis by providing a supportive niche for cancer cell survival, proliferation, and dissemination. Regulatory factors within the tumor microenvironment, including stromal cells, immune cells, extracellular matrix components, and signaling molecules, influence metastatic progression. Targeting the tumor microenvironment to disrupt pro-metastatic signaling pathways or enhance anti-tumor immune responses represents a promising therapeutic approach to inhibit metastasis and improve treatment outcomes.
5. Epigenetic Regulation: Epigenetic alterations, such as DNA methylation, histone modifications, and non-coding RNA dysregulation, contribute to metastatic phenotypes by modulating gene expression programs associated with cell motility, invasion, and metastatic colonization. Understanding the epigenetic regulatory mechanisms driving metastasis can provide insights into novel therapeutic targets and strategies for epigenetic therapy in metastatic cancer.
In summary, metastasis exerts significant regulatory influence on cancer progression and treatment response. Elucidating the molecular and cellular regulatory mechanisms governing metastasis is essential for the development of targeted therapies, biomarker-driven treatment strategies, and interventions to overcome therapeutic resistance. By targeting metastasis-specific pathways and processes, researchers aim to improve patient outcomes and ultimately reduce the morbidity and mortality associated with metastatic cancer.

Overall assessment:
The biological plausibility of KERs is defined by the OECD as the « understanding of the fundamental biological processes involved and whether they are consistent with the causal relationship being proposed in the AOP ». The biological plausibility is strong due to the presence of overwhelming evidence present in different studies. A minor setback would be the difficulty to dismiss alternative mechanisms caused by the ligands used for AhR activation. This is detailed in the discussion.
The essentiality of KEs refers to « experimental data for whether or not downstream KEs or the AO are prevented or modified if an upstream event is blocked ». The essentiality of KEs is strong: most works use suppression or inhibition of the AhR (knock out, antagonists and/or silencing) with results coherent with our findings.
Finally, the empirical support of KERs, is often « based on toxicological data derived by one or more reference chemicals where dose–response and temporal concordance for the KE pair can be assessed ». The overall assessment of the empirical support of our KERs is also strong. There is evidence in human cell lines and mice showing a dose–response and temporal concordance for severity of our KE and the presence of metastasis.
We propose a simple and robust AOP associating activation of the AhR and breast cancer related death through migration, invasion, inflammation, and neo-angiogenesis.
One of the main limitations of our AOP is the existence of these diverse ligands and pathways, complexifying the definition of ‘AhR activation’ (6,54). Using PubTator, we found that TCDD was by far the most used chemical followed by I3C, alpha-naphthoflavone, polycyclic aromatic hydrocarbons and hexachlorobenzene, all ligands of the AhR. These ligands can activate different pathways after AhR binding and we therefore assumed that these compounds were AhR agonists. It can be difficult to dismiss alternative mechanisms caused by the ligands used for AhR activation. However, the AhR is the only characterized target of TCDD for example, and studies which use several ligands including TCDD, display similar results using the other modulators. Moreover, the concordance of studies using various ligands and the coherence with the AhR inhibition are in favor of the robustness of the proposed AOP. Indeed, to obtain the most accurate AOP possible, the KEs selected had to be present, no matter the ligand used by the study.
Another minor setback of using the AhR, is that the dose response concordance is a non-monotonous curve for several ligands (122,123). Therefore, the tailored Bradford-Hill criteria could sometimes not be fulfilled.
Moreover, the originality of our work lies in the use of artificial intelligence too such as AOP-helpfinder, which enables a thoroughly search of existing knowledge in the PubMed database and PubTator (19–21). Therefore, our literature review was complete and evidence in favor of our proposed AOP was overwhelming. We plan to validate our proposed AOP in a quantitative in vitro work using Integrated Approaches to Testing and Assessment (IATA).

Domain of applicability:
The biological applicability domain of the putative AOP concerned mainly females of menstrual of post-menopausal age. Indeed, existing cell lines were derived from women of menstrual of post-menopausal age and in vivo, studies were performed on mice of reproductive age. Only one study used the zebra fish larvae (Narasimhan et al., 2018 May 7). However, it could be extrapolated to men. Indeed, breast cancers in men present similar tumor characteristics and no work has found diverging functions of the AhR between men and women. Moreover, no difference in AhR expression has been characterized between men and women. Furthermore, our AOP concerns ER-positive and triple negative cells lines.
Studies were carried out in humans, mice, and zebrafish (xenotransplant studies, no mammary gland) (i.e. PubTator results) and it can be hypothesized that this AOP is conserved across mammals. Indeed, the AhR is a very conserved and ancient protein (Hahn, 2002 Sep 20). However, since the sensitivity to adverse events are variable among taxa, we can only postulate this AOP in human and mice (Korkalainen et al., 2001 Aug 3, Cohen-Barnhouse et al., 2011 Jan, Doering et al., 2013 Mar).
The AhR is a fascinating yet complex receptor since its activation is ligand and cell dependent. To avoid more bias, we decided to limit our AOP to breast cancer. First, this cancer is the most frequent female malignancy, which makes it a major public health concern. Second, this illness is hormonal-dependent and therefore the impact of the environment, through the AhR, can be strongly suggested. However, we have reasons to believe this AOP could be extrapolated to other cancers which share common regulatory pathways (Larigot et al., 2022). The AhR is overexpressed not only in breast cancer but also in lung, liver, stomach, head & neck, cervix, and ovarian cancer (Stanford et al., 2016, DiNatale et al., 2010 Aug 6, Liu et al., 2013 Aug, Stanford et al., 2016 Aug). Moreover, in these cancers, the level of expression is correlated to the stage of the disease (Zudaire et al., 2008, Koliopanos et al., 2002 Sep 5, Chang et al., 2007 Jan 1). Additionally, Moenniks et al. found that mice with constitutively active AhR had more liver tumors than wild type mice (55% versus 6%) (Moennikes et al., 2004 Jul 15). In vitro evidence suggests that the AhR activation could promote a more aggressive phenotype to renal, lung, head and neck, and urothelial cancer through an increase in invasion, migration, and resistance to apoptosis which constitute representative key events of our AOP (Zudaire et al., 2008, Stanford et al., 2016 Aug, Ishida et al., 2015 Jul 15, Ishida et al., 2010 Feb, Diry et al., 2006 Sep 7, John et al., 2014 Oct). Besides, an AOP associating AhR activation and lung cancer initiation is currently under development (AOP, 2021) (https://aopwiki.org/aops/417, accessed May 2022).
The applicability of this AOP is further constrained by the context-dependent nature of AhR signaling. In addition to ligand specificity, the biological outcome of AhR activation depends on the duration and intensity of activation, the cellular context, and interactions with other signaling pathways. AhR is involved in physiological processes including maintenance of tissue homeostasis, regulation of immune responses, and control of cell differentiation (Stockinger et al., 2014; Rothhammer and Quintana, 2019). Under these conditions, AhR activation may exert protective or anti-tumorigenic effects. In contrast, sustained or dysregulated activation, particularly in the presence of persistent environmental ligands or within a permissive tumor microenvironment, may promote pro-tumorigenic pathways associated with cancer progression. Therefore, this AOP is considered most applicable to situations in which homeostatic and compensatory mechanisms are altered or overwhelmed, and should not be interpreted as a universal consequence of AhR activation.
Likewise, our AOP covers only breast cancer progression and not initiation. The mechanisms of breast cancer initiation are different from the metastatic pathway, but the AhR could also be involved in breast cancer initiation. In vitro, it was noted that human mammary benign cells with a high level of AhR had an increase in cell proliferation, and migration, and potentially display EMT-like features (Brooks and Eltom, 2011 Jun). In vivo, mice fed with 7,12-dimethylbenz[a]anthracene (DMBA, an AhR activator and a potent mutagen) had an increased risk of mammary tumors, with higher AhR expression (Currier et al., 2005). Strangely in regard of the deadly outcomes associated with aggressive breast tumors, the number of studies focusing on this specific aspect of mammary carcinogenesis is limited and therefore, epidemiological data on the effects of the exposome in breast cancer aggressiveness is scarce. Indeed, occupational exposure is difficult to quantify, and patients are usually exposed to a mixture of pollutants and not a single pollutant in a chronic way. A memory bias cannot be excluded since the half-life of TCDD, for instance, is 7–11 years (Pirkle et al., 1989). Industrial accidents, such as the Seveso incident, studied the increase in breast cancer incidence but did not record breast cancer aggressiveness since it is more complex to quantify. At an early stage, breast cancer has a favorable prognosis whereas the therapeutic challenge lies in the treatment of breast cancer metastases. Therefore, even though epidemiologic and cell evidence suggests that exposure to pollutants and Ahr activation could promote breast cancer initiation, we chose to study breast cancer progression, the most complex situation (Pesatori et al., 2009 Sep, Warner et al., 2002 Jul).
In addition, the biological applicability domain of this AOP should be restricted not only by sex, species, and life stage, but also by tumor subtype, cellular plasticity, and tumor microenvironmental context. AhR signaling is now recognized as a ligand-, cell type-, and context-dependent pathway, and its downstream consequences cannot be assumed to be uniform across all breast cancers. In breast cancer, the most consistent mechanistic evidence available for this AOP concerns ER-positive and triple-negative models, whereas HER2-positive disease remains underrepresented and should therefore be considered outside the strongest evidence base at this stage. Moreover, several key processes relevant to metastatic competence, including epithelial–mesenchymal plasticity/stem-like features, endocrine resistance, inflammatory signaling, angiogenesis, and therapy resistance, are modulated by cross-talk between AhR and ER signaling, as well as by interactions with hypoxia- and metabolism-related pathways; these interactions are not obligatory in every AhR-activated setting and likely contribute to the heterogeneous and sometimes indirect causal evidence linking AhR activation to the adverse outcome. Beyond tumor-intrinsic effects, AhR also shapes the tumor microenvironment, including immune-cell polarization, regulatory T-cell programs, dendritic-cell function, stromal remodeling, and metabolite-driven signaling such as the kynurenine pathway, all of which may either facilitate or constrain tumor progression depending on ligand class and local context. Consequently, AOP 439 should be interpreted as most applicable to established breast cancers in which sustained or dysregulated AhR activation occurs within a permissive pro-metastatic microenvironment, rather than as a universal consequence of AhR activation across all breast cancer subtypes or exposure scenarios (Murray et al., 2014; Rothhammer and Quintana, 2019; Sweeney et al., 2022; Safe and Zhang, 2022; Griffith and Frankel, 2024).
A further limitation of the applicability domain of this AOP is that AhR activation cannot be interpreted as a universally pro-tumorigenic molecular initiating event in breast cancer. Rather, the available literature indicates that AhR signaling is highly context-dependent, and may exert either tumor-promoting or tumor-restraining effects depending on the ligand involved, the duration and magnitude of activation, tumor subtype, cell differentiation state, and microenvironmental context (Safe et al., 2013; Murray et al., 2014; Larigot et al., 2022). In the setting most relevant to AOP 439, the evidence is strongest for a pro-metastatic role in established breast cancer models, particularly through pathways related to migration, invasion, resistance to apoptosis, inflammatory signaling, angiogenesis, and immune modulation (Opitz et al., 2011; Novikov et al., 2016; Goode et al., 2014). For instance, activation of the TDO2–kynurenine–AhR axis has been shown to promote anoikis resistance and metastatic potential in triple-negative breast cancer models (D’Amato et al., 2015; Opitz et al., 2011). However, this pro-tumorigenic profile does not apply uniformly across all biological contexts. Several studies report that AhR activation may also contribute to differentiation, cell cycle regulation, or tumor suppression under specific conditions, including in non-transformed mammary cells or depending on ligand specificity (Brooks and Eltom, 2011; Safe and Zhang, 2022). Moreover, cross-talk between AhR and estrogen receptor signaling, as well as interactions with hypoxia-inducible and metabolic pathways, can significantly alter downstream effects and contribute to heterogeneous outcomes (Safe et al., 2013; Swedenborg et al., 2009). The tumor microenvironment also plays a critical modulatory role, as AhR signaling influences immune cell function, including regulatory T cells and dendritic cells, as well as stromal interactions and metabolite-driven signaling such as the kynurenine pathway (Rothhammer and Quintana, 2019; Stockinger et al., 2014). Importantly, the current evidence base supporting this AOP is largely derived from ER-positive and triple-negative breast cancer models, whereas HER2-positive disease remains underrepresented, limiting generalizability across all subtypes (Goode et al., 2014; Larigot et al., 2022). Accordingly, this AOP should be interpreted as applying primarily to breast cancer progression toward metastatic competence under conditions of sustained or dysregulated AhR activation in a permissive pro-tumor microenvironment, and not as a universal consequence of AhR activation across all breast cancer contexts. Finally, the presence of conflicting evidence in the literature reflects the intrinsic complexity of AhR biology and is now explicitly acknowledged as a factor that limits the generalizability of this AOP while not invalidating its relevance within the specific contexts described above.

Essentiality of the key events:
KEY EVENT | LEVEL OF ESSENTIALITY | EVIDENCE | |
KE 1262 : decreased apoptosis | Strong | A decrease in apoptosis is an essentiel element in promoting tumor growth (Hannahan , Fulda). Indeed, in case of a decrease in cell death, the tumor will continue to grow. First, A decrase in apoptosis causes uncontrolled Cell Proliferation. Healthy tissues maintain homeostasis through a balance between cell proliferation and apoptosis. When apoptosis is compromised, cells that should undergo programmed cell death survive and continue dividing. This leads to an unchecked increase in cell number, forming the initial tumor mass. [Hanahan & Weinberg, 2011]. Second, cancer cells sustain proliferative signaling. Many cancers harbor mutations that activate pro-proliferative signaling pathways like Ras or PI3K/Akt. These pathways normally promote cell growth and division. However, mutational dysregulation allows them to continue signaling proliferation even when apoptosis should occur or growth signals are absent. Additionally, reduced apoptosis prevents the activation of pro-apoptotic pathways that normally act as brakes on cell division. [Luo & Heng, 2003] Also, healthy cells respond to cues like density-dependent inhibition and nutrient limitations by activating apoptosis. When apoptosis is compromised, cells can evade these growth-inhibitory signals and continue dividing even when resources are limited or cell density is high. This allows the tumor to expand beyond its boundaries and invade surrounding tissues. [Fulda & Debatin, 2007]. A decrease in apoptosis is therefore essential to maintain tumor growth. However, cell proliferation is also an essentiel element in promoting tumor growth. Yet, due to the presence of diverging evidence on the activation of the AhR and cell proliferation, we chose not to include these in our AOP. Indeed, on one hand, activation of the AhR through ligands such as NK150460, ANI-7, emodine or derivates of revesterol decrease cell proliferation in ER-positive and ER-negative breast cancer cell lines. TCDD has been found to promote cell cycle arrest through phosphorylation of the retinoblastoma protein which binds to E2F. In ER-positive cell lines, beta-naphthoflavone mediated cell cycle arrest through an upregulation of P21. On the other hand, AhR activation could promote cell proliferation. Pearce et al. found that MCDF (6-methyl-1,3,8-trichlorodibenzofuran), an AhR agonist could stimulate cell proliferation with a dose-response concordance. Likewise, I3C, HCB, CPF and licorice could also promote cell proliferation. However, it seems that this cell proliferation is ER-dependent. Indeed, these ligands induced cell proliferation only in ER-positive cells lines with an effect dependent on the level of estrogen present in the medium. Whether this increase in ER-dependent cell proliferation can be independent of the AhR remains unclear. This increase in proliferation could also be mediated by the association of the RelA subunit of NF-kappaB with the AhR resulting in the activation of c-myc gene transcription in breast cancer cells. This would explain why Rodriguez et al. found that proliferation was modulated by the CYP1A1, independently of an exogenous ligand activation of the AhR. These complex effects, highly dependent on the context (cell types, medium content, type of ligand…) were therefore not included in our AOP despite the strong evidence. | |
KE 1971 : tumor growth | STRONG | An increase in tumor size is associated with breast cancer metastasis and is essential to the progression of the illness (Hanahan and Weinberg, 2011 Mar 4). Indeed, clinical evidence suggests that tumor size is directly correlated to the presence of metastasis (Liu Y, He M, Zuo WJ, Hao S, Wang ZH, Shao ZM. Tumor Size Still Impacts Prognosis in Breast Cancer With Extensive Nodal Involvement. Front Oncol and Narod SA. Tumour size predicts long-term survival among women with lymph node-positive breast cancer. Curr Oncol.) Likewise, studies have shown that larger tumor size in colorectal cancer is associated with increased risk of metastasis and poorer overall survival. [Benson et al., 2008] | |
KE 1241 Increased cell motility | MODERATE | The relation between cell migration and organ invasion is essntial. Organ invasion can be promonted by cell migration, motility and inflammation. Therefore the essentilality of cell motility was classified as moderate since other factors can promote organ invasion. For instance, melanoma cells are known for their high migratory potential, allowing them to invade the surrounding dermis and potentially metastasize to distant organs like the brain and lungs. [Clark et al., 2009] Likewise, breast cancer cells can migrate through the basement membrane and invade surrounding breast tissue, potentially reaching lymph nodes or blood vessels for further dissemination. [Friedl & Weigelin, 2008] | |
KE 1196: organ invasion | STRONG | Organ invasion is an essential step in promoting breast cancer agressivness and metastasis. Without invasion of the basal membrane, the cancer remains located in an in situ state and does not induce metastasis. Pancreatic cancer cells are notorious for their invasive nature. They can invade surrounding tissues like the pancreas, blood vessels, and nerves, increasing the risk of metastasis to the liver, lungs, and bones. [Olive et al., 2009] Colorectal cancer cells can invade the bowel wall and potentially reach surrounding blood vessels, allowing them to travel to the liver, lungs, and other distant sites. [Fearon & Vogelstein, 1990] | |
KE 149 Increased inflammation | MODERATE | Organ invasion can be promonted by cell migration, motility and inflammation. Therefore the essentilality of cell motility was classified as moderate since other factors can promote organ invasion. In angiogenesis, however, increased inflammation is a key factor. Indeed, inflammation, through the secretion of growth factor promotes the creation of blood vessels (VEGF, IL6, COX). | |
KE 1190 Increased endothelial migration | STRONG | Endothelial cell migration is an essential key event in promoting angiogenesis. Extensive data exists on the essentialitty of this step (Franziska van Zijl, Georg Krupitza, Wolfgang Mikulits, Initial steps of metastasis: Cell invasion and endothelial transmigration, Mutation Research/Reviews in Mutation Research, Volume 728, Issues 1–2, 2011, Pages 23-34, ISSN 1383-5742, https://doi.org/10.1016/j.mrrev.2011.05.002.) | |
KE 1213: angiogenesis | STRONG | Without the creation of new vessels in order to receive nutrients and energy, the cancer cell cannot survive and create metastatis. It is an essential key event and considered as one of the hallmarks of cancer (Hanahan and Weinberg, 2011 Mar 4). | |

Weight of evidence:
While strong biological plausibility supports the involvement of AhR signaling in several processes relevant to breast cancer progression, the overall pathway remains supported predominantly by mechanistic and correlative data, with limited demonstration of causality through intervention-based approaches such as receptor knockdown, pharmacological inhibition, or gain-of-function models. In addition, quantitative understanding of key event relationships, including dose-response and temporal concordance, remains incomplete. As outlined in OECD guidance for AOP development, such elements are essential to establish a robust causal framework suitable for regulatory application (OECD, 2017; Villeneuve et al., 2014). Furthermore, although in vitro studies provide valuable mechanistic insights, they are not sufficient on their own to support regulatory decision-making, particularly in complex diseases such as cancer where tumor–host interactions and microenvironmental factors play a critical role. Therefore, either in vivo confirmation or strong evidence demonstrating that in vitro endpoints are predictive of in vivo outcomes is required before such an AOP can be considered for use in regulatory standard setting (Tollefsen et al., 2014; Leist et al., 2017). In this context, the present AOP should be regarded as a qualitative and context-dependent mechanistic framework that integrates existing knowledge and supports hypothesis generation.
KER 2569 Activation of the AhR leads to decreased apoptosis